Reaction: UDP-N-acetyl-alpha-D-glucosamine (MNXM1104529) + Lysosomal-enzyme D-mannose (MNXM93557) = UMP (MNXM1104823) + Lysosomal-enzyme N-acetyl-D-glucosaminyl-phospho-D-mannose (MNXM737823)
Not balanced or not checked.
Compounds:
- UDP-N-acetyl-alpha-D-glucosamine (MNXM1104529; chebi:57705), C17H25N3O17P2, charge -2, SMILES CC(=O)N[C@H]1[C@@H](OP(=O)([O-])OP(=O)([O-])OC[C@H]2O[C@@H](N3C=CC(=O)NC3=O)[C@H](O)[C@@H]2O)O[C@H](CO)[C@@H](O)[C@@H]1O
- Lysosomal-enzyme D-mannose (MNXM93557; keggC:C03706), C6H11O6*, charge 0, SMILES [*]O[C@H]1O[C@H](CO)[C@@H](O)[C@H](O)[C@@H]1O
- UMP (MNXM1104823; chebi:57865), C9H11N2O9P, charge -2, SMILES O=C1C=CN([C@@H]2O[C@H](COP(=O)([O-])[O-])[C@@H](O)[C@H]2O)C(=O)N1
- Lysosomal-enzyme N-acetyl-D-glucosaminyl-phospho-D-mannose (MNXM737823; seedM:cpd02909), C14H24NO14P*, charge -1, SMILES [*]O[C@H]1O[C@H](COP(=O)([O-])O[C@H]2O[C@H](CO)[C@@H](O)[C@H](O)[C@H]2NC(C)=O)[C@@H](O)[C@H](O)[C@@H]1O

The same reaction in each source database:
- ModelSEED: UDP-N-acetylglucosamine + Lysosomal-enzyme D-mannose = H+ + UMP + Lysosomal-enzyme N-acetyl-D-glucosaminyl-phospho-D-mannose

Names: UDP-N-acetyl-D-glucosamine:lysosomal-enzyme N-acetylglucosaminephosphotransferase; N-acetylglucosaminephosphotransferase; R04291; UDP-N-acetyl-D-glucosamine:lysosomal-enzyme; UDP-N-acetylglucosamine--lysosomal-enzyme N-acetylglucosaminephosphotransferase
EC numbers: 2.7.8.17 (UDP-N-acetylglucosamine--lysosomal-enzyme N-acetylglucosaminephosphotransferase)
Source identifiers: ModelSEED rxn06640
MetaNetX MNXR148637
